Organism: Homo sapiens
Assembly: Homodimer

Components:
JUN (Transcription factor Jun, UniProt P05412), 2 copies

PDB structures: 1jnm, 1jun
Evidence: physical interaction evidence used in manual assertion (ECO:0000353); intact:EBI-22015205
References: PMID 8662824, PMID 17283046, PMID 23661758, PMID 14668816, PMID 21113145, PMID 28186491

Complex: bZIP transcription factor complex, JUN-JUN
Complex Portal accession: CPX-490
Also called: c-JUN homodimer; AP-1 transcription factor complex; JUN homodimer

Transcription factor complex which binds to a specific DNA consensus sequence to regulate transcription. The JUN dimer acts as co-activator for a range of transcription factors, e.g. PU.1 (P17947), CEBPB (P17676) and bZIP domain-containing proteins (e.g. complex CPX-486), but is probably not functional on its own.

Properties: Dimerization is mediated by the basic leucine-zipper (bZIP) 60-80 amino acid domain, consisting of a highly conserved DNA binding basic region and a more diversified leucine zipper dimerization region. The latter domain adopts an alpha helical structure where leucine, or leucine-like, side chains line up on the same side of the helix and interact with the alpha helix of the leucine zipper of the other family member to enable dimer formation. DNA binding specificity appears to be linked to low-affinity binding sites which guide transcription factors to their cognate target sites. The JUN homodimer grips the major groove with their N-terminal domains but may preferentially act as a coactivator of other transcription factors, which it binds as a homodimer.

Gene Ontology: regulation of transcription from RNA polymerase II promoter (GO:0006357); AP1 complex (GO:0035976); nucleus (GO:0005634); RNA polymerase II transcription regulatory region sequence-specific DNA binding (GO:0000977); transcription coregulator activity (GO:0003712)